STAMBP (STAM binding protein)
Signalling relations curated in SPIKE. Organism: Homo sapiens.

Interacts with: CHMP4C [PMID 17711858]; CHMP5 (IP) [PMID 17711858]; RECQL5 (IP) [PMID 16169070]; GRB2 (Y2H) [PMID 20936779]; CHMP4A (Y2H) [PMID 17711858]; CHMP3 (Y2H) [PMID 17711858]; STAM2 (IP) [PMID 16189514, 16713569]; CHMP1A (IP) [PMID 17711858]; STAM (IP) [PMID 10383417, 16189514]; CHMP4B (Y2H) [PMID 17711858]; RNF11 (Y2H) [PMID 14755250, 17145710]; SMURF2 (Y2H) [PMID 17145710]; HEBP1 (Y2H) [PMID 16189514]; LINC00470 (Y2H) [PMID 17711858]; GRAP2 (IP) [PMID 16189514]